arhgdia (ZFIN:ZDB-GENE-040426-2816)
Organism: Danio rerio
Type: Gene Ontology causal activity model

Annotated activities:
- arhgdia acts causally upstream of or within small GTPase-mediated signal transduction [PMID 23867502]